One subsystem of iUMNK88_1353, a genome-scale metabolic model of Escherichia coli UMNK88: 22 reactions and 23 genes.

reaction | equation | compartment | EC | gene rule | PMID
Alanyl-tRNA synthetase | L-Alanine + ATP + TRNA(Ala) -> L-Alanyl-tRNA(Ala) + AMP + Diphosphate | cytosol | 6.1.1.7 | alaS [UMNK88_3368] | -
Asparaginyl-tRNA synthetase | L-Asparagine + ATP + TRNA Asn -> AMP + L-Asparaginyl-tRNA(Asn) + Diphosphate | cytosol | 6.1.1.22 | asnS [UMNK88_1084] | -
Arginyl-tRNA synthetase | L-Arginine + ATP + TRNA(Arg) -> AMP + L-Arginyl-tRNA(Arg) + Diphosphate | cytosol | 6.1.1.19 | argS [UMNK88_2348] | -
Aspartyl-tRNA synthetase | L-Aspartate + ATP + TRNA(Asp) -> AMP + L-Aspartyl-tRNA(Asp) + Diphosphate | cytosol | 6.1.1.12, 6.1.1.23 | aspS [UMNK88_2338] | -
Cysteinyl-tRNA synthetase | ATP + L-Cysteine + TRNA(Cys) -> AMP + L-Cysteinyl-tRNA(Cys) + Diphosphate | cytosol | 6.1.1.16, 6.1.1.15 | cysS [UMNK88_576] | -
Glutaminyl-tRNA synthetase | ATP + L-Glutamine + TRNA(Gln) -> AMP + L-Glutaminyl-tRNA(Gln) + Diphosphate | cytosol | 6.1.1.18 | glnS [UMNK88_717] | -
Glycyl-tRNA synthetase | ATP + Glycine + TRNA(Gly) -> AMP + Glycyl-tRNA(Gly) + Diphosphate | cytosol | 6.1.1.14 | glyS [UMNK88_4343] and glyQ [UMNK88_4344] | -
Histidyl-tRNA synthetase | ATP + L-Histidine + TRNA(His) -> AMP + L-Histidyl-tRNA(His) + Diphosphate | cytosol | 6.1.1.21 | hisS [UMNK88_3164] | -
Isoleucyl-tRNA synthetase | ATP + L-Isoleucine + TRNA(Ile) -> AMP + L-Isoleucyl-tRNA(Ile) + Diphosphate | cytosol | 6.1.1.5 | ileS [UMNK88_24] | -
Lysyl-tRNA synthetase | ATP + L-Lysine + TRNA(Lys) -> AMP + L-Lysine-tRNA (Lys) + Diphosphate | cytosol | 6.1.1.6 | lysS [UMNK88_3582] | -
Methionyl-tRNA synthetase | ATP + L-Methionine + TRNA(Met) -> AMP + L-Methionyl-tRNA (Met) + Diphosphate | cytosol | 6.1.1.10 | metG [UMNK88_2657] | -
Methionyl-tRNA formyltransferase | 10-Formyltetrahydrofolate + L-Methionyl-tRNA (Met) -> N-Formylmethionyl-tRNA + H+ + 5,6,7,8-Tetrahydrofolate | cytosol | 2.1.2.9 | fmt [UMNK88_4048] | -
Leucyl-tRNA synthetase | ATP + L-Leucine + TRNA(Leu) -> AMP + L-Leucyl-tRNA(Leu) + Diphosphate | cytosol | 6.1.1.4 | leuS [UMNK88_678] | -
Phenylalanyl-tRNA synthetase | ATP + L-Phenylalanine + TRNA(Phe) -> AMP + L-Phenylalanyl-tRNA(Phe) + Diphosphate | cytosol | 6.1.1.20 | pheT [UMNK88_2176] and pheS [UMNK88_2177] | -
Prolyl-tRNA synthetase | ATP + L-Proline + TRNA(Pro) -> AMP + Diphosphate + L-Prolyl-tRNA(Pro) | cytosol | 6.1.1.15 | proS [UMNK88_200] | -
Seryl-tRNA synthetase | ATP + L-Serine + TRNA(Ser) -> AMP + Diphosphate + L-Seryl-tRNA(Ser) | cytosol | 6.1.1.11 | serS [UMNK88_991] | -
Seryl-tRNA synthetase (selenocystein) | ATP + L-Serine + TRNA(SeCys) -> AMP + Diphosphate + L-Seryl-tRNA(Sec) | cytosol | 6.1.1.11 | serS [UMNK88_991] | -
Selenocysteine synthase | Selenophosphate + L-Seryl-tRNA(Sec) -> H+ + Phosphate + L-Selenocysteinyl-tRNA(Sec) | cytosol | 2.9.1.1 | selA [UMNK88_4377] | -
Threonyl-tRNA synthetase | ATP + L-Threonine + TRNA(Thr) -> AMP + Diphosphate + L-Threonyl-tRNA(Thr) | cytosol | 6.1.1.3 | thrS [UMNK88_2182] | -
Tyrosyl-tRNA synthetase | ATP + TRNA(Tyr) + L-Tyrosine -> AMP + Diphosphate + L-Tyrosyl-tRNA(Tyr) | cytosol | 6.1.1.1 | tyrS [UMNK88_2097] | -
Tryptophanyl-tRNA synthetase | ATP + TRNA(Trp) + L-Tryptophan -> AMP + Diphosphate + L-Tryptophanyl-tRNA(Trp) | cytosol | 6.1.1.2 | trpS [UMNK88_4150] | -
Valyl-tRNA synthetase | ATP + TRNA(Val) + L-Valine -> AMP + Diphosphate + L-Valyl-tRNA(Val) | cytosol | 6.1.1.9 | valS [UMNK88_5203] | -

Genes: alaS, asnS, argS, aspS, cysS, fmt, glnS, glyS, glyQ, hisS, ileS, lysS, metG, leuS, pheT, pheS, proS, selA, serS, thrS, tyrS, trpS, valS

Subsystem: tRNA Charging